CARS2
Organism: Homo sapiens
Identifier: Q9HA77
Protein name: Probable cysteine--tRNA ligase, mitochondrial

Regulation collected from pathway and interaction resources:
1. AR (Androgen receptor) regulates transcription of CARS2 [HTRIdb; PMID 20610535]
2. ATF4 (Cyclic AMP-dependent transcription factor ATF-4) induces transcription of CARS2 [SIGNOR; PMID 33384352]
3. HIF1A (Hypoxia-inducible factor 1-alpha) regulates transcription of CARS2 [HTRIdb; PMID 19828020]

Intercellular roles and location: intracellular